N-(2-cyclohexyloxy-4-nitrophenyl)methanesulfonamide
Ovis aries, Comparative Toxicogenomics Database, MeSH C080955

N-(2-cyclohexyloxy-4-nitrophenyl)methanesulfonamide results in decreased activity of protein:
- PTGS2 (PMID 10101034)

Interactions in context:
- Indomethacin inhibits the reaction [N-(2-cyclohexyloxy-4-nitrophenyl)methanesulfonamide inhibits the reaction [Indomethacin results in decreased activity of PTGS1]] (PMID 12398900)
- N-(2-cyclohexyloxy-4-nitrophenyl)methanesulfonamide inhibits the reaction [Aspirin results in decreased activity of PTGS1] (PMID 12398900)
- N-(2-cyclohexyloxy-4-nitrophenyl)methanesulfonamide inhibits the reaction [Indomethacin results in decreased activity of PTGS1 protein] (PMID 12398900)
